MNXR136745: R08340

Reaction: edifenphos = 2-Ethyl-5-methyl-3,3-diphenyl-1-pyrroline
Not balanced or not checked.
EC numbers: 1.14.14.1 (unspecific monooxygenase)

The same reaction in each source database:
- ModelSEED rxn11867 (R08340): EDDP = EMDP
